Curated chemical-gene interactions, Comparative Toxicogenomics Database
Organism: Canis lupus familiaris

The compound results in increased expression of protein:
- KCND3, KCNJ2 (PMID 17054656)

The compound results in increased expression of mRNA:
- TGFB1 (PMID 17157324)

Effects on cell and tissue processes:
- Glyburide inhibits the reaction [the compound results in increased vasodilation], in Coronary Vessels, Arterioles (PMID 8921808)
- Nitric Oxide promotes the reaction [the compound results in increased vasodilation], in Coronary Vessels (PMID 8921808)
- the compound results in increased vasodilation, in Coronary Vessels (PMID 8921808)

Compound: Testosterone (MeSH D013739)
